Tyrosine biosynthesis

Organism: multiple species (generic pathway)
Source: PANTHER Pathway P02784

Biosynthesis of the aromatic amino acid tyrosine involved in protein biosynthesis.
Website=www.biocyc.org/Ecoli
Website=www.biocyc.org/Ecoli/Pathways/
Reference: Biochemistry (text) Voet and Voet

Steps (the source gives no order; links and order are inferred where one step's product is used by another):

Step 1: State transition
Equation: chorismate => prephenate
Enzyme or catalyst: Chorismate mutase
Where:
  Chorismate mutase: family of Arabidopsis thaliana CM2, CM1, CM3; Bacillus subtilis subsp. subtilis str. 168 aroH; Gloeobacter violaceus PCC 7421 glr2705; Neurospora crassa OR74A NCU07725; Rhodopirellula baltica SH 1 aroH; Saccharomyces cerevisiae S288C ARO7; Schizosaccharomyces pombe 972h- aro7; Streptomyces coelicolor A3(2) SCO1762
Next: step 2

Step 2: State transition
Equation: prephenate + NAD => NADH + CO2 + P-hydroxyphenylpyruvate
Enzyme or catalyst: Prephenate dehydrogenase
Where:
  Prephenate dehydrogenase: family of Aquifex aeolicus VF5 tyrA; Bacillus subtilis subsp. subtilis str. 168 tyrA; Deinococcus radiodurans R1 = ATCC 13939 = DSM 20539 DR_1122; Gloeobacter violaceus PCC 7421 tyrA; Leptospira interrogans serovar Lai str. 56601 tyrA; Rhodopirellula baltica SH 1 tyrA; Streptomyces coelicolor A3(2) SCO1761, SCO3221; Thermotoga maritima MSB8 TM_0344
Next: step 3

Step 3: State transition
Equation: glutamate + P-hydroxyphenylpyruvate => ketoglutarate + tyrosine
Enzyme or catalyst: Aromatic amino acid aminotransferase